Benzo(a)pyrene
Phoca vitulina, Comparative Toxicogenomics Database, MeSH D001564

Benzo(a)pyrene results in increased expression of mRNA:
- FYN, ITK (PMID 16050139)

Benzo(a)pyrene results in decreased expression of mRNA:
- IL2 (PMID 16050139)
